MNXR116555: RXN-10873.c

Reaction: adenosine 3',5'-bisphosphate + a (22R,23R)-28-homocastasterone sulfate = 3'-phosphoadenylyl sulfate + a brassinosteroid glycoside
Not balanced or not checked.
Compounds:
- adenosine 3',5'-bisphosphate (MNXM1103458; chebi:58343), C10H11N5O10P2, charge -4, SMILES NC1=NC=NC2=C1N=CN2[C@@H]1O[C@H](COP(=O)([O-])[O-])[C@@H](OP(=O)([O-])[O-])[C@H]1O
- a (22R,23R)-28-homocastasterone sulfate (MNXM14438; metacycM:28-Homocastasterone-Sulfates), C29H46O5*4, charge 0, SMILES [*]O[C@H]([C@@H](C)[C@H]1CC[C@H]2[C@@H]3CC(=O)[C@H]4C[C@H](O[*])[C@H](O[*])C[C@]4(C)[C@H]3CC[C@]12C)[C@H](O[*])[C@@H](CC)C(C)C
- 3'-phosphoadenylyl sulfate (MNXM1104555; chebi:58339), C10H11N5O13P2S, charge -4, SMILES NC1=NC=NC2=C1N=CN2[C@@H]1O[C@H](COP(=O)([O-])OS(=O)(=O)[O-])[C@@H](OP(=O)([O-])[O-])[C@H]1O
- a brassinosteroid glycoside (MNXM1372384; metacycM:Brassinosteroid-glycosides), C29H50O5, charge 0, SMILES CC[C@@H](C(C)C)[C@@H](O)[C@H](O)[C@@H](C)[C@H]1CC[C@H]2[C@@H]3CC(=O)[C@H]4C[C@H](O)[C@H](O)C[C@]4(C)[C@H]3CC[C@]12C
EC numbers: 2.8.2.M2

The same reaction in each source database:
- MetaCyc RXN-10873: 3'-phosphoadenylyl-sulfate + (22R,23R)-28-homocastasterone => adenosine 3',5'-bisphosphate + a (22R,23R)-28-homocastasterone sulfate
- ModelSEED rxn21171 (RXN-10873.c): 3-phosphoadenylylsulfate + (22R,23R)-28-homocastasterone = Adenosine 3-5-bisphosphate + 28-Homocastasterone-Sulfates
